Participants:
- (5S)-5-(2-methylpropyl)-3-[(2E,6R,8E,10E,12E)-6,8,10,12-tetramethyltetradeca-2,8,10,12-tetraenoyl]-2,5-dihydro-1H-pyrrol-2-one: CHEBI:169930; formula C26H39NO2, charge 0; SMILES C/C=C(C)/C=C(C)/C=C(\C)C[C@H](C)CC/C=C/C(=O)C1=C[C@H](CC(C)C)NC1=O
- (5S)-3-[(1S,2R,4aR,6R,8aS)-2-(but-2-en-2-yl)-3,4a,6-trimethyl-1,2,4a,5,6,7,8,8a-octahydronaphthalene-1-carbonyl]-5-(2-methylpropyl)-2,5-dihydro-1H-pyrrol-2-one: CHEBI:169934; formula C26H39NO2, charge 0; SMILES C/C=C(\C)[C@@H]1C(C)=C[C@]2(C)C[C@H](C)CC[C@H]2[C@@H]1C(=O)C1=C[C@H](CC(C)C)NC1=O
Reaction SMILES (left to right): C/C=C(C)/C=C(C)/C=C(\C)C[C@H](C)CC/C=C/C(=O)C1=C[C@H](CC(C)C)NC1=O>>[H][C@@]12CC[C@@H](C)C[C@@]1(C)/C=C(/C)[C@@H](/C(C)=C/C)[C@H]2C(=O)C1=C[C@H](CC(C)C)NC1=O
Status: approved, chemically balanced.

Enzymes curated in Swiss-Prot (1 proteins, 1 organisms):
- Thermothelomyces thermophilus (strain ATCC 42464 / BCRC 31852 / DSM 1799) (Sporotrichum thermophile): mycB, Diels-Alderase mycB (G2Q9A6; physiological direction left-to-right; experimental; PMID:27960349)

Literature: PMID:27960349

These participants make up RHEA:67308: (5S)-5-(2-methylpropyl)-3-[(2E,6R,8E,10E,12E)-6,8,10,12-tetramethyltetradeca-2,8,10,12-tetraenoyl]-2,5-dihydro-1H-pyrrol-2-one = (5S)-3-[(1S,2R,4aR,6R,8aS)-2-(but-2-en-2-yl)-3,4a,6-trimethyl-1,2,4a,5,6,7,8,8a-octahydronaphthalene-1-carbonyl]-5-(2-methylpropyl)-2,5-dihydro-1H-pyrrol-2-one
